DKFZP686N1969: pathway-derived functional interactions
Reactome functional interaction network. Organism: Homo sapiens.

- DKFZP686N1969 acts on [activation] ARHGAP5, RAC1, RHOA.
- DKFZP686N1969 is acted on by [activation] GNA13, GNAQ, GNGT1, WUGSC:H_GS165O14.2.